Organism: Escherichia coli K-12 MG1655
General function: response to osmotic stress

## Gene Ontology
Function: periplasmic space; response to osmotic stress

Protein: Osmotically-inducible protein Y (osmY, b4376, UniProt P0AFH8)